Organism: Escherichia coli O1:K1 / APEC

Member: Lipopolysaccharide core heptose(II)-phosphate phosphatase, gene ais (Ecok1_21500), UniProt A1ADA4, EC 3.1.3.-
  Location: Periplasm
  Function: Catalyzes the dephosphorylation of heptose(II) of the outer membrane lipopolysaccharide core.
  Evidence for the pathway: by sequence model

Pathway: lipopolysaccharide metabolism (bacterial outer membrane biogenesis) in Escherichia coli O1:K1 / APEC.
